aspyridone A biosynthesis

Organisms with evidence: Aspergillus nidulans
Source: MetaCyc
The source copy stores no step order; order and directions below are inferred from shared metabolites.

Steps:
1. a 4,6-dimethyl-3-oxooctanoyl-[acp] + L-tyrosine + ATP => preaspyridone A + AMP + diphosphate + a soluble [acyl-carrier protein] + 2 H+ (EC 6.3.2.-; RXN-15918)
   enzyme: aspyridone A synthetase [Emericella nidulans], encoded by AspA
   follows step 2
2. 2 S-adenosyl-L-methionine + acetyl-CoA + 3 malonyl-CoA + 4 NAD(P)H + 5 H+ + a soluble [acyl-carrier protein] => a 4,6-dimethyl-3-oxooctanoyl-[acp] + 4 NAD(P)+ + 4 coenzyme A + 2 S-adenosyl-L-homocysteine + 2 H2O + 3 CO2 (EC 2.3.1.-; RXN-15917)
   enzyme: aspyridone A synthetase [Emericella nidulans], encoded by AspA, ApdC
3. preaspyridone A + oxygen + a reduced [NADPH-hemoprotein reductase] => aspyridone A + an oxidized [NADPH-hemoprotein reductase] + 2 H2O (EC 1.14.19.-; RXN-15919)
   enzyme: preaspyridone A oxidase [Emericella nidulans], encoded by ApdE
   follows step 1
4. preaspyridone A + a reduced [NADPH-hemoprotein reductase] + oxygen => 14-hydroxypreaspyridone A + an oxidized [NADPH-hemoprotein reductase] + H2O (EC 1.14.13.-; RXN-15922)
   enzyme: preaspyridone A hydroxylase [Emericella nidulans], encoded by ApdE
   follows step 1

Genes (3): AspA, ApdC, ApdE

Identifier: PWY-7565
Pathway class: Polyketide Biosynthesis
Expected taxonomic range: Aspergillaceae; Fungi
